# streptomycin 3''-kinase
EC 2.7.1.87
Class: Transferases > Transferring phosphorus-containing groups > Phosphotransferases with an alcohol group as acceptor
Systematic name: ATP:streptomycin 3''-phosphotransferase
Also called: streptomycin 3''-kinase (phosphorylating); streptomycin 3''-phosphotransferase

## Reaction
- ATP + streptomycin = ADP + streptomycin 3''-phosphate

## Reactions in KEGG
- ATP + Streptomycin <=> ADP + Streptomycin 3''-phosphate (R02227)

## Substrates
- ATP; streptomycin

## Products
- ADP; streptomycin 3''-phosphate

## Comment
- Also phosphorylates dihydrostreptomycin, 3'-deoxydihydrostreptomycin and their 6-phosphates.

## Orthologs
- streptomycin 3"-kinase (strA, K10673)

## History
- EC 2.7.1.87 created 1976

## References
- Walker JB and Skorvaga M. Phosphorylation of streptomycin and dihydrostreptomycin by Streptomyces. Enzymatic synthesis of different diphosphorylated derivatives. J Biol Chem 248:2435-40 (1973) PMID:4121456
